a-double-stranded-DNA-with-a-blunt-end (cpd37145) in ModelSEED biochemistry

Synonyms: a Chi-site containing double stranded DNA with a blunt end

MetaCyc a-double-stranded-DNA-with-a-blunt-end

Consumed in:
- H2O + ATP + EG10823-MONOMER + a-double-stranded-DNA-with-a-blunt-end <=> ADP + Phosphate + H+ + A-DOUBLE-STRANDED-DNA-WITH-A-3-OVERHANG (rxn46361)
- H2O + ATP + a-double-stranded-DNA-with-a-blunt-end + a RecA DNA recombination and repair protein <=> ADP + Phosphate + H+ + A-DOUBLE-STRANDED-DNA-WITH-A-3-OVERHANG (rxn59686)